Chlorophyll biosynthesis in Pyropia yezoensis (Susabi-nori) (Porphyra yezoensis)

Class: Porphyrin-containing compound metabolism

Member: Magnesium-chelatase subunit ChlI, gene chlI, UniProt Q1XD93, EC 6.6.1.1
  protoporphyrin IX + Mg(2+) + ATP + H2O = Mg-protoporphyrin IX + ADP + phosphate + 3 H(+) [RHEA:13961]
  Location: Plastid, chloroplast
